Nuclear import of Rev protein

Organism: Homo sapiens
Source: Reactome R-HSA-180746

Part of: Interactions of Rev with host cellular proteins

Nuclear import of Rev involves the cellular proteins including importin-beta and B23 and is mediated by an arginine-rich nuclear localization signal (NLS) within the RNA binding domain of the Rev protein. The NLS of Rev associates with importin- beta as well as B23 which has been shown to function in the nuclear import of ribosomal proteins. The Rev-importin beta-B23 complex associates with the nuclear pore through interactions between importin beta and nucleoporin. Upon entry into the nucleus, Ran-GTP associates with importin beta resulting in in the disassembly of the importin beta-Rev-B23 complex and the release of Rev cargo.

Steps in order:

Step 1: Association of multimerized Rev with beta-importin
The association of Rev with importin-beta is mediated by the Rev nuclear localisation signal.
Inputs: Rev-multimer + KPNB1
Outputs: Importin beta-1:Rev multimer complex
Takes place in: cytosol
Where:
  Importin beta-1:Rev multimer complex = complex of KPNB1, Rev-multimer
Evidence (PubMed): 9405152
Follows, from another pathway: Release of the HIV mRNA and Crm1 from Rev in the cytoplasm (in Rev-mediated nuclear export of HIV RNA)
Followed by: step 2

Step 2: Rev associates with B23
B23 may function as a shuttle for the import of HIV Rev from the cytoplasm into the nucleus or nucleolus permitting additional rounds of export of viral RNAs.
Inputs: Importin beta-1:Rev multimer complex + NPM1
Outputs: Rev:Importin-beta:NPM1
Takes place in: cytosol
Where:
  Rev:Importin-beta:NPM1 = complex of Importin beta-1:Rev multimer complex, NPM1
Evidence (PubMed): 2017166, 9092824
Followed by: step 3

Step 3: Rev:importin beta:B23 recruited to the nuclear pore
The Rev-importin beta-B23 complex is recruited to the nuclear pore by an interaction between importin beta and nucleoporin.
Inputs: Nuclear Pore Complex (NPC) [nuclear envelope] + Rev:Importin-beta:NPM1 [cytosol]
Outputs: nucleoporin-associated Rev:Importin-beta:B23 complex [nuclear envelope]
Where:
  Nuclear Pore Complex (NPC) = complex of 16 NUP210, 32 Nup107-160 complex, 32 Nup62 Complex, 32 Nup93 complex, 16 Tpr, 16 POM121, 32 Nup50, 8 Nup153, 8 AAAS(1-546), 8 Nup214, 48 RAE1, 8 NUP98, 16 Nup188, 8 RANBP2, 16 NUPL2 (NUP42), 32 NDC1, 32 Nup88, 16 SEH1L-2
  Nup107-160 complex = complex of Nup107, SEC13, NUP98-5, Nup37, Nup133, SEH1L-1, Nup85, Nup160, Nup43
  Nup62 Complex = complex of Nup62, Nup54, NUP58
  NUP58 = any of NUP58-1, NUP58-2
  Nup93 complex = complex of Nup93, NUP35, Nup205, Nup155
  POM121 = any of POM121, POM121C
  NUP98 = any of NUP98-4, NUP98-3
  nucleoporin-associated Rev:Importin-beta:B23 complex = complex of Nuclear Pore Complex (NPC), Rev:Importin-beta:NPM1
Evidence (PubMed): 2017166, 9405152, 9092824
Followed by: step 4

Step 4: Translocation of Rev:importin-beta:B23 to the nucleus
Following the association of Rev with importin-beta, the Rev:B23:importin-beta complex is imported into the nucleus.
Inputs: nucleoporin-associated Rev:Importin-beta:B23 complex [nuclear envelope]
Outputs: Rev:Importin-beta:B23 [nucleoplasm] + Nuclear Pore Complex (NPC) [nuclear envelope]
Where:
  Rev:Importin-beta:B23 = complex of NPM1, Importin beta-1:Rev multimer complex
Evidence (PubMed): 9405152, 9092824
Followed by: step 5, step 7

Step 5: Disassembly of the Rev-importin beta-B23:Ran-GTP complex
The association of importin-beta with Ran-GTP causes the disassembly of the Rev-importin ß-B23 complex releasing the Rev in the nucleus.
Inputs: Rev:importin-beta:B23:Ran-GTP complex
Outputs: NPM1 + Importin-beta:Ran GTP complex + Rev-multimer
Takes place in: nucleoplasm
Where:
  Rev:importin-beta:B23:Ran-GTP complex = complex of Rev:Importin-beta:B23, Ran-GTP
  Ran-GTP = complex of RAN, GTP
  Importin-beta:Ran GTP complex = complex of Ran-GTP, KPNB1
Evidence (PubMed): 9405152
Leads on, in another pathway, to: Rev molecules assemble onto the RRE RNA sequence through their ARM sequence (in Rev-mediated nuclear export of HIV RNA)

Step 6: Conversion of Ran-GDP to Ran-GTP
Free, nuclear RanGTP is required for export processes out of the nucleus. RCC1 catalyses the conversion of Ran-GDP to Ran-GTP in the nucleus.
Inputs: GTP + Ran-GDP
Outputs: GDP + Ran-GTP
Takes place in: nucleoplasm
Catalyst: Rcc1, guanyl-nucleotide exchange factor activity
Where:
  Ran-GDP = complex of RAN, GDP
Evidence (PubMed): 1944575, 7878053
Followed by: step 7
Leads on, in another pathway, to: Rev multimer-bound HIV mRNA:CRM1 complex associates with Ran:GTP (in Rev-mediated nuclear export of HIV RNA)

Step 7: Association of Ran-GTP with importin-beta
Inside the nucleus, Ran-GTP associates with importin-beta.
Inputs: Rev:Importin-beta:B23 + Ran-GTP
Outputs: Rev:importin-beta:B23:Ran-GTP complex
Takes place in: nucleoplasm
Evidence (PubMed): 9405152

Members (34): AAAS, KPNB1, NDC1, NPM1, NUP107, NUP133, NUP153, NUP155, NUP160, NUP188, NUP205, NUP210, NUP214, NUP35, NUP37, NUP42, NUP43, NUP50, NUP54, NUP58, NUP62, NUP85, NUP88, NUP93, NUP98, POM121, POM121C, RAE1, RAN, RANBP2, RCC1, SEC13, SEH1L, TPR